HXT6 (SGD:S000002751)
Organism: Saccharomyces cerevisiae S288C
Type: Gene Ontology causal activity model

Annotated activities:
- HXT6 has D-glucose transmembrane transporter activity [PMID 12702270]
- HXT6 has fructose transmembrane transporter activity [PMID 10618490]
- HXT6 has mannose transmembrane transporter activity [PMID 10618490]
- HXT6 acts in transmembrane transport [PMID 10618490]
- HXT6 acts in hexose transmembrane transport [PMID 10618490]
Other statements:
- HXT6 (located in cell periphery) [PMID 26928762]
- HXT6 (located in mitochondrial membrane) [PMID 31862471]
- HXT6 (located in mitochondrion) [PMID 16823961]
- HXT6 (located in plasma membrane) [PMID 16622836]